Cxcl15 (MGI:MGI:1339941)
GO-CAM causal activity model. Organism: Mus musculus.

Annotated activities:
- Cxcl15 has chemokine activity [direct assay: PMID 10228029]
- Cxcl15 acts causally upstream of or within inflammatory response [direct assay: PMID 10228029]
- Cxcl15 acts causally upstream of or within neutrophil chemotaxis [direct assay: PMID 10228029]
- Cxcl15 acts causally upstream of or within chemotaxis [direct assay: PMID 10714680]
- Cxcl15 acts causally upstream of or within hemopoiesis [direct assay: PMID 10714680]
Other statements:
- Cxcl15 (located in extracellular region) [direct assay: PMID 10228029]